methane monooxygenase regulatory protein B
KEGG ortholog K16160
Symbol: mmoB

## Reactions catalysed
- Methane + Oxygen + NADH + H+ <=> Methanol + NAD+ + H2O (R01142)

## Pathways
- Methane metabolism (map00680)
- Metabolic pathways (map01100)
- Microbial metabolism in diverse environments (map01120)
- Carbon metabolism (map01200)
- Degradation of aromatic compounds (map01220)

## Modules
- Methane oxidation, methanotroph, methane => formaldehyde (M00174)

## Cross-references
- RN: R01142

## References
- Stainthorpe AC et al. The methane monooxygenase gene cluster of Methylococcus capsulatus (Bath). Gene 91:27-34 (1990) PMID:2205538
- Murrell JC et al. Molecular biology and regulation of methane monooxygenase. Arch Microbiol 173:325-32 (2000) doi:10.1007/s002030000158
